Reaction: Phosphatidylethanolamine(16:0/18:0) + H2O = octadecanoate + 1-hexadecanoyl-sn-glycero-3-phosphoethanolamine
Not balanced or not checked.
Compounds:
- Phosphatidylethanolamine(16:0/18:0) (MNXM1093847; biggM:pe160180)
- H2O (WATER; mnx:WATER), H2O, charge 0, SMILES [H]O[H]
- octadecanoate (MNXM236; chebi:25629), C18H35O2, charge -1, SMILES CCCCCCCCCCCCCCCCCC(=O)[O-]
- 1-hexadecanoyl-sn-glycero-3-phosphoethanolamine (MNXM32511; chebi:73004), C21H44NO7P, charge 0, SMILES CCCCCCCCCCCCCCCC(=O)OC[C@@H](O)COP(=O)([O-])OCC[NH3+]

The same reaction in each source database:
- BiGG: H+ + Octadecanoate (n-C18:0) + 1-Acyl-sn-glycero-3-phosphoethanolamine (n-C16:0) = H2O H2O + Phosphatidylethanolamine(16:0/18:0)

Names: Phospholipase A2 (16:0/18:0) (phosphatidylethanolamine)

Source identifiers: BiGG PLA2PE_PALM_STC_c
MetaNetX MNXR161017
